EC 3.5.2.6: beta-lactamase (BRENDA) (part 15 of 44)
Reaction: A beta-lactam + H2O = a substituted beta-amino acid

Inhibitors (-) (continued):
- clavulanate (strong inhibition by the mechanism-based inhibitor, Gln69, Arg220, Thr237, and probably Arg240A might be important in the stabilization of the clavulanate molecule, simulations, overview); Salmonella enterica [Ruggiero 2014]
- clavulanate (the enzyme-inhibitor adduct is completely hydrolyzed within 48 h, binding structure comparison, inhibition kinetics and mechanism, modeling, overview); Mycobacterium tuberculosis [Xu 2012]
- clavulanic acid; Proteus penneri, Citrobacter koseri, Pseudomonas aeruginosa, Streptomyces sp., Escherichia coli, Staphylococcus aureus, Serratia fonticola, Enterobacter cloacae, Moraxella catarrhalis, Moraxella nonliquefaciens, Klebsiella pneumoniae, Acinetobacter baumannii, Alkalihalobacillus clausii, Acinetobacter baylyi, Klebsiella aerogenes, Acinetobacter sp., plasmid RGN238, plasmid pBC, Mycolicibacterium smegmatis [Grace 1986, Philippon 1980, Matthew 1978, Ogawara 1978, Matthew 1977, Ben-Mahrez 1999, Guo 1999, Lin 1998, Peduzzi 1997, Mariotte-Boyer 1996, Eliasson 1992, Kuzin 2001, Higgins 2004, Doi 2004, Poirel 2005a, Girlich 2007, Fonseca 2007, Ishii 2007, Beceiro 2007, Mendonca 2008, Samuelsen 2008b, Perilli 2008, Pelto 2008, Wang 2008, Perez-Llarena 2008]
- clavulanic acid; further papers [Drawz 2010, Papp-Wallace 2010, Khan 2014, Kumar 2018, Bansal 2017]
- clavulanic acid (0.1 mM); Citrobacter koseri [Petrella 2006]
- clavulanic acid (IC50: 1 mM); Enterobacter cloacae [Bonnefoy 2004]
- clavulanic acid (IC50: 130 nM); Escherichia coli [Bonnefoy 2004]
- clavulanic acid (after 20 min 55% remaining activity; inactivation in 20 min); Clostridium butyricum [Hedberg 1992a]
- clavulanic acid (after 20 min 90% remaining activity; inactivation in 20 min); Fusobacterium nucleatum [Hedberg 1992a]
- clavulanic acid (after 20min 20% remaining activity; inactivation in 20 min); Bacteroides uniformis [Hedberg 1992a]
- clavulanic acid (competitive); Burkholderia pseudomallei [Keith 2005]
- clavulanic acid (inactivation in 1-2 h); Clostridium butyricum, Fusobacterium nucleatum [Hedberg 1992b]
- clavulanic acid (inactivation in 30 min, IC50 0.00003 mM); Bacteroides uniformis [Hedberg 1992b]
- clavulanic acid (mechanism-based inhibitor, specific for class A beta-lactamases); Bacillus anthracis, Escherichia coli [Huang 2003]
- clavulanic acid (poor inhibitor); Mycobacterium tuberculosis [Wang 2006]
- clavulanic acid (poorly inactivated by clavulanate); Fusobacterium nucleatum [Voha 2006]
- clavulanic acid (reduces the hydrolysis rate of 100 microM nitrocefin by 50% when the enzyme is preincubated with various concentrations of the inhibitor for 5 min at 37°C before the addition of the substrate); Shigella sonnei [Nagano 2009]
- clavulanic acid (shows 8fold reduction with clavulanic acid when combined with ceftriaxone, cefpodoxime and cefotaxime); Escherichia coli, Klebsiella sp., Proteus mirabilis [Bhattacharjee 2008]
- clavulanic acid (strong inhibitor); Brachyspira pilosicoli [Meziane-Cherif 2008]
- Cloxacillin; Morganella morganii, Citrobacter freundii, Pseudomonas aeruginosa, Enterobacter cloacae, Enterobacter sp., Escherichia coli [Toda 1981, Tajima 1980, Matthew 1978, Fujii-Kuriyama 1977, Ross 1975, Ogawara 1972]
- Cloxacillin (0.398 mM, 50% inhibition); Acinetobacter baumannii [Brown 2005]
- Cloxacillin (IC50: 0.0035 mM); Laribacter hongkongensis [Lau 2005]
- Cloxacillin (hydrolysis or inhibition, depending on pH, temperature, ratio enzyme/cloaxacillin); Bacillus cereus [Thornewell 1992]
- Co2+; Pseudomonas aeruginosa [Murata 1981]
- Co2+ (poor inhibition); Escherichia coli [Ogawara 1972]
- Cu2+; Pseudomonas aeruginosa, Streptomyces albus, Escherichia coli [Murata 1981, Johnson 1975, Ogawara 1972]
- Cu2+ (42% residual activity at 0.01 mM); Neisseria gonorrhoeae [de Castillo 2006]
- Cys-Val-His-Ser-Pro-Asn-Arg-Glu-Cys (mixed inhibition); Stenotrophomonas maltophilia [Sanschagrin 2005]
- D-captopril (acts by displacing the catalytic hydroxyl ion required for antibiotic hydrolysis and by intercalating its sulfhydryl group between the 2 Zn2+ ions, the inhibitor molecule is located on one side of the active site cleft); Elizabethkingia meningoseptica [Garcia-Saez 2003]
- dansyl-C2SH; Serratia marcescens [Kurosaki 2006]
- dansyl-C3SH; Serratia marcescens [Kurosaki 2006]
- dansyl-C4SH; Serratia marcescens [Kurosaki 2006]
- dansyl-C5SH; Serratia marcescens [Kurosaki 2006]
- dansyl-C6SH; Serratia marcescens [Kurosaki 2006]
- di([1,1'-biphenyl]-4-carbonyl) phosphate; Mycobacterium tuberculosis [White 2019]
- dibenzoyl phosphate; Mycobacterium tuberculosis [White 2019]
- dipicolinic acid; Janthinobacterium lividum, Chryseobacterium indologenes, Pseudomonas aeruginosa [Docquier 2004, Perilli 2006, Juan 2008]
- dipicolinic acid (IC50: 0.05 mM); Shewanella livingstonensis [Poirel 2005b]
- dipicolinic acid (IC50: above 0.5 mM); Shewanella frigidimarina [Poirel 2005b]
- doripenem; Acinetobacter baumannii, Escherichia coli [Schneider 2009, Papp-Wallace 2014]
- doripenem (the carbapenems doripenem and ertapenem are slow substrates that acylate the enzyme but are only slowly deacylated and can therefore act also as potent inhibitors of BlaC); Mycobacterium tuberculosis [Tremblay 2010]
- DTT; Aliivibrio salmonicida [Kristiansen 2015]
- EDTA; Bacillus cereus, Elizabethkingia meningoseptica, Bacteroides fragilis, Aeromonas sobria, Janthinobacterium lividum, Chryseobacterium indologenes, Bacillus anthracis [Thatcher 1975b, Rossolini 1998, Wang 1998, Yang 1996, Walsh 1996, Docquier 2004, Perilli 2006, Schlesinger 2011]
- EDTA (0.02 mM, 50% inhibition); Enterobacter cloacae [Gacar 2005]
- EDTA (0.1 mM EDTA inhibits only 4.8-26.8% of the activity of the TEM-type beta-lactamase); Serratia marcescens [Zhao 2008]
- EDTA (18% inhibition at 3 mM); [Haemophilus] ducreyi [Lawung 2001]
- EDTA (EDTA combined with carbapenems produces a significant PLIE on VIM-MBL-positive Pseudomonas aeruginosa strains); Pseudomonas aeruginosa [Bedenic 2008]
- EDTA (EDTA inhibits the activity of VIM-13 approximately 25 times less than it inhibits the activity of VIM-1); Pseudomonas aeruginosa [Juan 2008]
- EDTA (EDTA, PHEN, and MET present weak bactericidal activity against Pseudomonas aeruginosa with substrate ceftazidime); Pseudomonas aeruginosa [Picao 2008]
- EDTA (IC50: 0.05 mM); Shewanella livingstonensis [Poirel 2005b]
- EDTA (IC50: 75 mM); Shewanella frigidimarina [Poirel 2005b]
- EDTA (complete inhibition at 0.000001 mM); Neisseria gonorrhoeae [de Castillo 2006]
- EDTA (inactivation of CphA wild-type and the H118A, H196A, H263A and D120A mutants by EDTA is studied in 15 mM sodium cacodylate (pH 6.5) at 30°C in the presence of different concentrations of EDTA); Aeromonas hydrophila [Bebrone 2008]
- ertapenem; Escherichia coli [Papp-Wallace 2014]
- ertapenem (the carbapenems doripenem and ertapenem are slow substrates that acylate the enzyme but are only slowly deacylated and can therefore act also as potent inhibitors of BlaC); Mycobacterium tuberculosis [Tremblay 2010]
- ethyl 3-(benzyloxycarbonyl)amino-2-oxo-1,1-difluoropropylphosphonate; Enterobacter cloacae, Escherichia coli [Perumal 2006]
- eupalitin (binding to the enzyme involves residues Leu176, Thr177, Leu196, Ile245, and Leu253); Serratia marcescens [Gangadharappa 2019]
- Fe2+; Bacillus cereus [Pollock 1960]
- Fe2+ (50% residual activity at 0.01 mM); Neisseria gonorrhoeae [de Castillo 2006]
- Fe3+ (24% residual activity at 0.01 mM); Neisseria gonorrhoeae [de Castillo 2006]
- fosfomycin (determination of MIC values for the different isolates: range of 0.004 to over 0.512 mg/ml, MIC50 is 0.032 mg/ml and MIC90 is 0.128 mg/ml); Pseudomonas aeruginosa [Falagas 2008]
- galangin (flavonoid, inhibition is not reversible by addition of Zn2+, orientation in the active site, the 4-keto and the 5-hydroxy groups bind to the Zn1 atom of the enzyme); Stenotrophomonas maltophilia [Denny 2002]
- Hg2+; Morganella morganii, Bacillus sp. (in: Bacteria) [Toda 1981, Sunaga 1979]
- Hg2+ (complete inhibition at 0.000001 mM); Neisseria gonorrhoeae [de Castillo 2006]
- HSAYSDTRRGDYG (synthetic peptide, derived from screenings using phage display and peptide arrays); Enterobacter cloacae [Huang 2003]
- HSAYSDTRRGDYG (synthetic peptide, derived from screens using phage display and peptide arrays); Bacillus anthracis, Escherichia coli [Huang 2003]
- I2; Morganella morganii, Pseudomonas aeruginosa, Citrobacter freundii, Streptomyces cacaoi, Enterobacter cloacae, Enterobacter sp., Bacillus licheniformis, Escherichia coli [Toda 1981, Murata 1981, Tajima 1980, Ogawara 1981, Ross 1975, Thatcher 1975a, Ogawara 1972]
- Imipenem; Pseudomonas aeruginosa, Klebsiella pneumoniae, Escherichia coli [Poirel 2005a, Kontou 2007, Papp-Wallace 2014]
- Imipenem (2.5 mM, 50% inhibition); Acinetobacter baumannii [Brown 2005]
- Imipenem (beta-lactam containing a bulky substituent); Escherichia coli [Trehan 2001]
- Imipenem (binding to the enzyme involves residues His72, His74, His150, His215, and Arg252); Serratia marcescens [Gangadharappa 2019]
- JDB/ASR-II-292; Acinetobacter sp., plasmid RGN238, Pseudomonas aeruginosa [Drawz 2010]
- JDB/LN-1-255; Acinetobacter sp., plasmid RGN238, Pseudomonas aeruginosa [Drawz 2010]
- kaempferol; Serratia marcescens [Gangadharappa 2019]
- KCl (concentrations of KCl higher than 20 mM weaken slightly the hydrolytic ability of VIM-12); Klebsiella pneumoniae [Kontou 2007]
- L-captopril (binding to the enzyme involves residues His72, His74, Asp76, His77, and His150); Serratia marcescens [Gangadharappa 2019]
- lactivicin (inhibits penicillin-binding proteins and serine beta-lactamases); Bacillus licheniformis [Brown 2010]
- latamoxef (45% loss of activity); Aeromonas sobria [Walsh 1996]
- luteolin (binding to the enzyme involves residues His72, HIS74, Phe114, His150, and Pro216); Serratia marcescens [Gangadharappa 2019]
- Mercaptoacetic acid; Pseudomonas aeruginosa [Hammond 1999]
- Mercaptoacetic acid (mercaptoacetic acid demonstrates hydrolytic activity against imipenem but not against ceftazidime); Pseudomonas aeruginosa [Picao 2008]
- Mercaptopropionic acid (1.4 mM mercaptopropionic acid demonstrates hydrolytic activity against imipenem but not against ceftazidime, mercaptopropionic acid provided the best results by using imipenem as substrate); Acinetobacter sp., Pseudomonas aeruginosa [Picao 2008]
- meropenem; Klebsiella pneumoniae, synthetic construct, Escherichia coli [Kontou 2007, Drawz 2009, Papp-Wallace 2014]
- meropenem (0.000004 mM, 50% inhibition); Acinetobacter baumannii [Brown 2005]
- Methicillin; Pseudomonas aeruginosa, Morganella morganii, Enterobacter cloacae, Enterobacter sp. [Matthew 1977, Fujii-Kuriyama 1977, Ross 1975]
- methyl 3-(N-benzyloxycarbonyl)amino-2-oxo-1-propylphosphate; Enterobacter cloacae, Escherichia coli [Perumal 2006]
- Mg2+ (97% residual activity at 0.01 mM); Neisseria gonorrhoeae [de Castillo 2006]
- MK-7655; Escherichia coli [Papp-Wallace 2014]
- Mn2+ (49% residual activity at 0.01 mM); Neisseria gonorrhoeae [de Castillo 2006]
- moxalactam; Morganella morganii, Pseudomonas aeruginosa, Escherichia coli [Toda 1981, Poirel 2005a, Alba 2005]
- moxalactam (beta-lactam containing a bulky substituent); Escherichia coli [Trehan 2001]
- moxalactam (strongest inhibitor); Pseudomonas aeruginosa [Murata 1981]
- N',5-dihydroxy-N,N-dipyrrolidin-1-ylbenzene-1,3-dicarboxamide (64% residual activity at 0.1 mM); Fluoribacter gormanii [Lienard 2007]
- N(2-mercaptoethyl)phenylacetamide; Bacillus cereus [Bounaga 2001]
- N,3-dihydroxy-5-[(4-hydroxyphenyl)carbonyl]benzamide (15% residual activity at 0.1 mM); Fluoribacter gormanii [Lienard 2007]
- N,5-dihydroxy-N'-methylbenzene-1,3-dicarboxamide (47% residual activity at 0.1 mM); Fluoribacter gormanii [Lienard 2007]
- N,5-dihydroxy-N'-phenylbenzene-1,3-dicarboxamide (42% residual activity at 0.1 mM); Fluoribacter gormanii [Lienard 2007]
- N,N-diethyl-N',5-dihydroxybenzene-1,3-dicarboxamide (66% residual activity at 0.1 mM); Fluoribacter gormanii [Lienard 2007]
- N-(1,3-benzothiazol-2-yl)-2-[[5-(2-hydroxyphenyl)-1,3,4-oxadiazol-2-yl]sulfanyl]acetamide; Aeromonas veronii, Bacteroides fragilis, Stenotrophomonas maltophilia [Zhang 2014]
- N-(1,3-benzothiazol-2-yl)-2-[[5-(2-hydroxyphenyl)-1,3,4-thiadiazol-2-yl]sulfanyl]acetamide; Aeromonas veronii, Stenotrophomonas maltophilia [Zhang 2014]
- N-(1,3-benzothiazol-2-yl)-2-[[5-(2-hydroxyphenyl)-4H-1,2,4-triazol-3-yl]sulfanyl]acetamide; Aeromonas veronii, Bacteroides fragilis, Stenotrophomonas maltophilia [Zhang 2014]
- N-(1,3-benzothiazol-2-yl)-2-[[5-(pyridin-3-yl)-1,3,4-oxadiazol-2-yl]sulfanyl]acetamide; Stenotrophomonas maltophilia [Zhang 2014]
- N-(1,3-benzothiazol-2-yl)-2-[[5-(pyridin-3-yl)-1,3,4-thiadiazol-2-yl]sulfanyl]acetamide; Stenotrophomonas maltophilia [Zhang 2014]
- N-(1,3-benzothiazol-2-yl)-2-[[5-(pyridin-3-yl)-4H-1,2,4-triazol-3-yl]sulfanyl]acetamide; Aeromonas veronii, Stenotrophomonas maltophilia [Zhang 2014]
- N-(1,3-benzothiazol-2-yl)-2-[[5-(pyridin-4-yl)-1,3,4-oxadiazol-2-yl]sulfanyl]acetamide; Aeromonas veronii, Stenotrophomonas maltophilia [Zhang 2014]
- N-(1,3-benzothiazol-2-yl)-2-[[5-(pyridin-4-yl)-1,3,4-thiadiazol-2-yl]sulfanyl]acetamide; Aeromonas veronii, Stenotrophomonas maltophilia [Zhang 2014]
- N-(1,3-benzothiazol-2-yl)-2-[[5-(pyridin-4-yl)-4H-1,2,4-triazol-3-yl]sulfanyl]acetamide; Aeromonas veronii, Bacteroides fragilis, Stenotrophomonas maltophilia [Zhang 2014]
- N-(phenoxycarbonyloxy)benzenesulfonamide (o-aryloxycarbonyl hydroxamate, cephalothin as substrate, competitive inhibition, inhibits irreversibly); Enterobacter cloacae [Pelto 2008]
- N-(phenylacetyl)thioglycylglycolic acid (weak reversible inhibition); Enterobacter cloacae [Curley 2000]
- N-[(benzyloxy) carbonyl]-L-cysteinyl glycine; Stenotrophomonas maltophilia [Nauton 2008]
- N-[2-(7-chloro-quinolin-4-ylamino)-ethyl]-3-mercapto-propionamide (IC50: 0.0063 mM); Pseudomonas aeruginosa [Jin 2004]
- N-[2-(7-chloro-quinolin-4-ylamino)-ethyl]-3-mercapto-propionamide (IC50: 0.0142 mM); Serratia marcescens [Jin 2004]
- N-[3-(7-chloro-quinolin-4-ylamino)-propyl]-3-mercapto-propionamide (IC50: 0.0065 mM); Pseudomonas aeruginosa [Jin 2004]
- N-[3-(7-chloro-quinolin-4-ylamino)-propyl]-3-mercapto-propionamide (IC50: 0.0066 mM); Serratia marcescens [Jin 2004]

References:
[Grace 1986] Grace, M.E.; Gregory, F.M.; Hung, P.P.; Fu, K.P. Purification and properties of a beta-lactamase from Proteus penneri (1986), J. Antibiot., 7, 938-942.
[Toda 1981] Toda, M.; Inoue, M.; Mitsuhashi, S. Properties of cephalosporinase from Proteus morganii (1981), J. Antibiot., 11, 1469-1475.
[Murata 1981] Murata, T.; Minami, S.; Yasuda, K.; Iyobe, S.; Inoue, M.; Mitsuhashi, S. Purification and properties of cephalosporinase from Pseudomonas aeruginosa (1981), J. Antibiot., 9, 1164-1170.
[Tajima 1980] Tajima, M.; Takenouchi, Y.; Sugawara, S.; Inoue, M.; Mitsuhashi, S. Purification and properties of chromosomally mediated beta-lactamase from Citrobacter freundii GN7391 (1980), J. Gen. Microbiol., 121, 449-456.
[Ogawara 1981] Ogawara, H.; Mantoku, A.; Shimada, S. beta-Lactamase from Streptomyces cacaoi. Purification and properties (1981), J. Biol. Chem., 256, 2649-2655.
[Philippon 1980] Philippon, A.; Paul, G.; Barthelemy, M.; Labia, R.; Nevot, P. Properties of the beta-lactamase (penicillase) produced by Levinea malonatica (1980), FEMS Microbiol. Lett., 8, 191-194.
[Sunaga 1979] Sunaga, T.; Akiba, T.; Horikoshi, K. Separation and properties of penicillinase of an alkalophilic Bacillus (1979), Agric. Biol. Chem., 43, 477-480.
[Matthew 1978] Matthew, M. Properies of the beta-lactamase specified by the Pseudomonas plasmid R151 (1978), FEMS Microbiol. Lett., 4, 241-244.
[Ogawara 1978] Ogawara, H.; Minagawa, T.; Nishizaki, H. Property of the beta-lactamase from Streptomyces E750-3 (1978), J. Antibiot., 9, 923-925.
[Matthew 1977] Matthew, M.; Sykes, R.B. Properties of the beta-lactamase specified by the Pseudomonas plasmid RPL11 (1977), J. Bacteriol., 132, 341-345.
[Fujii-Kuriyama 1977] Fujii-Kuriyama, Y.; Yamamoto, M.; Sugawara, S. Purification and properties of beta-lactamase from Proteus morganii (1977), J. Bacteriol., 131, 726-734.
[Johnson 1975] Johnson, K.; Duez, C.; Frere, J.M.; Ghuysen, J.M. beta-Lactamases (Actinomycetes species) (1975), Methods Enzymol., 43, 687-698.
[Ross 1975] Ross, G.W. beta-Lactamase (Enterobacter species) (1975), Methods Enzymol., 43, 678-687.
[Thatcher 1975a] Thatcher, D.R. beta-Lactamase (Bacillus licheniformis) (1975), Methods Enzymol., 43, 652-664.
[Thatcher 1975b] Thatcher, D.R. beta-Lactamase (Bacillus cereus) (1975), Methods Enzymol., 43, 640-652.
[Ogawara 1972] Ogawara, H.; Maeda, K.; Umezawa, H. A beta-lactamase of Escherichia coli (1972), Biochim. Biophys. Acta, 289, 203-211.
[Pollock 1960] Pollock, M.R. Penicillinase (1960), The Enzymes, 2nd Ed (Boyer, P. D. , Lardy, H. , Myrbäck, K. , eds. ), 4, 269-278.
[Hammond 1999] Hammond, G.G.; Huber, J.L.; Greenlee, M.L.; Laub, J.B.; Young, K.; Silver, L.L.; Balkovec, J.M.; Pryor, K.A.D.; Wu, J-K.; Leiting, B.; Pompliano, D.L.; Toney,J.H. Inhibition of IMP-1 metallo-beta-lactamase and sensitisation of IMP-1-producing bacteria by thioester derivates (1999), FEMS Microbiol. Lett., 179, 2193-2199.
[Ben-Mahrez 1999] Ben-Mahrez, K.; Limam, F.; Bellaaj, A.; Rejiba, S.; Ben-Hamouda, T.; Alfeddy, N.; Belhadj, C.; Belhadj, O. Purification and biochemical properties of beta-lactamase from Escherichia coli (1999), J. Toxicol. Toxin Rev., 18, 221-228.
[Guo 1999] Guo, F.; Huynh, J.; Dmitrienko, G.I.; Viswanatha, T.; Clarke, A.J. The role of the non-conserved residue at position 104 of class A beta-lactamases in susceptibility to mechanism-based inhibitors (1999), Biochim. Biophys. Acta, 1431, 132-147.
[Lin 1998] Lin, S.; Thomas, M.; Shlaes, D.M.; Rudin, S.D.; Knox, J.R.; Anderson, V.; Bonomo, R.A. Kinetic analysis of an inhibitor-resistant variant of the OHIO-1 beta-lactamase, an SHV-family class A enzyme (1998), Biochem. J., 333, 395-400.
[Rossolini 1998] Rossolini, G.M.; Franceschini, N.; Riccio, M.L.; Mercuri, P.S.; Perilli, M.; Galleni, M.; Frere, J.M.; Amicosante,G. Characterisation and sequence of the Chryseobacterium (flavobacterium) meningosepticum carbapenemase: a new molecular class B beta-lactamase showing a broad substrate profile (1998), Biochem. J., 332, 145-152.
[Wang 1998] Wang, Z.; Benkovic, S. Purification, characterization, and kinetic studies of a soluble Bacteroides fragilis metallo-beta-lactamase that provides multiple antibiotic resistance (1998), J. Biol. Chem., 273, 22402-22408.
[Peduzzi 1997] Peduzzi, J.; Farzaneh, S.; Reynaud, A.; Barthelemy, M.; Labia, R. Characterization and amino acid sequence analysis of a new oxyimino cephalosporin-hydrolysing class A beta-lactamase from Serratia fonticolc CUV (1997), Biochim. Biophys. Acta, 1341, 58-70.
[Mariotte-Boyer 1996] Mariotte-Boyer, S.; Nicolas-Chanoine, M.H.; Labia, R. A kinetic study of NMC-A beta-lactamase, an Ambler class A carbapenemase also hydrolysing cephamycins (1996), FEMS Microbiol. Lett., 143, 29-33.
[Yang 1996] Yang, A.; Bush, K. Biochemical characterization of the carbapenem-hydrolyzing beta-lactamse AsbM1 from Aeromonas sobria AER 14M; a member of a novel subgroup of metallo-beta-lactamases (1996), FEMS Microbiol. Lett., 137, 193-200.
[Walsh 1996] Walsh, T.R.; Gamblin, S.; Emery, D.; McGowan, A.P.; Bennett, P.M. Enzyme kinetics and biochemical analysis of ImiS, the metallo-beta-lactamase from Aeromonas sobria 163a (1996), J. Antimicrob. Chemother., 37, 423-431.
[Hedberg 1992a] Hedberg, M.; Lindqvist, L.; Tuner, K.; Nord, C.E. Effect of beta-lactamase inhibitors on beta-lactamase from anaerobic bacteria (1992), Eur. J. Clin. Microbiol. Infect. Dis., 11, 1100-1104.
[Thornewell 1992] Thornewell, J.; Waley, G. Site-directed mutagenesis and substrate-induced inactivation of beta-lactamase I (1992), Biochem. J., 288, 1045-1051.
[Hedberg 1992b] Hedberg, M.; Lindqvist, L.; Tuner, K.; Nord, C.E. Effect of clavulanic acid, sulbactam and tazobactam on three different beta-lactamases from Bacteroides uniformes, Clostridium butyricum and Fusobacterium nucleatum (1992), J. Antimicrob. Chemother., 30, 17-25.
[Eliasson 1992] Eliasson, I.; Kamme, C.; Vang, M.; Waley, S.G. Characterization of cell-bound papain-soluble beta-lactamases in BRO-1 and BRO-2 producing strains of Moraxella (Branhamella) catarrhalis and Moraxella nonliquefaciens (1992), Eur. J. Clin. Microbiol. Infect. Dis., 11, 313-321.
[Kuzin 2001] Kuzin, A.P.; Nukaga, M.; Nukaga, Y.; Hujer, A.; Bonomo, R.A.; Knox, J.R. Inhibition of the SHV-1 beta-lactamase by sulfones: crystallographic observation of two reaction intermediates with tazobactam (2001), Biochemistry, 40, 1861-1866.
[Trehan 2001] Trehan, I.; Beadle, B.M.; Shoichet, B.K. Inhibition of AmpC beta-lactamase through a destabilizing interaction in the active site (2001), Biochemistry, 40, 7992-7999.
[Curley 2000] Curley, K.; Pratt, R.F. The oxyanion hole in serine beta-lactamase catalysis: interactions of thiono substrates with the active site (2000), Bioorg. Chem., 28, 338-356.
[Bounaga 2001] Bounaga, S.; Galleni, M.; Laws, A.P.; Page, M.I. Cysteinyl peptide inhibitors of Bacillus cereus zinc beta-lactamase (2001), Bioorg. Med. Chem., 9, 503-510.
[Denny 2002] Denny, B.J.; Lambert, P.A.; West, P.W.J. The flavonoid galangin inhibits the L1 metallo-beta-lactamase from Stenotrophomonas maltophilia (2002), FEMS Microbiol. Lett., 208, 21-24.
[Garcia-Saez 2003] Garcia-Saez, I.; Hopkins, J.; Papamicael, C.; Franceschini, N.; Amicosante, G.; Rossolini, G.M.; Galleni, M.; Frere, J.M.; Dideberg, O. The 1.5-A structure of Chryseobacterium meningosepticum zinc beta-lactamase in complex with the inhibitor, D-captopril (2003), J. Biol. Chem., 278, 23868-23873.
[Huang 2003] Huang, W.; Beharry, Z.; Zhang, Z.; Palzkill, T. A broad-spectrum peptide inhibitor of beta-lactamase identified using phage display and peptide arrays (2003), Protein Eng., 16, 853-860.
[Lawung 2001] Lawung, R.; Prachayasittikul, V.; Bulow, L. Purification and characterization of a beta-lactamase from Haemophilus ducreyi in Escherichia coli (2001), Protein Expr. Purif., 23, 151-158.
[Higgins 2004] Higgins, P.G.; Wisplinghoff, H.; Stefanik, D.; Seifert, H. In vitro activities of the beta-lactamase inhibitors clavulanic acid, sulbactam, and tazobactam alone or in combination with beta-lactams against epidemiologically characterized multidrug-resistant Acinetobacter baumannii strains (2004), Antimicrob. Agents Chemother., 48, 1586-1592.
[Doi 2004] Doi, Y.; Wachino, J.; Ishiguro, M.; Kurokawa, H.; Yamane, K.; Shibata, N.; Shibayama, K.; Yokoyama, K.; Kato, H.; Yagi, T.; Arakawa, Y. Inhibitor-sensitive AmpC beta-lactamase variant produced by an Escherichia coli clinical isolate resistant to oxyiminocephalosporins and cephamycins (2004), Antimicrob. Agents Chemother., 48, 2652-2658.
[Docquier 2004] Docquier, J.D.; Lopizzo, T.; Liberatori, S.; Prenna, M.; Thaller, M.C.; Frere, J.M.; Rossolini, G.M. Biochemical characterization of the THIN-B metallo-beta-lactamase of Janthinobacterium lividum (2004), Antimicrob. Agents Chemother., 48, 4778-4783.
[Keith 2005] Keith, K.E.; Oyston, P.C.; Crossett, B.; Fairweather, N.F.; Titball, R.W.; Walsh, T.R.; Brown, K.A. Functional characterization of OXA-57, a class D beta-lactamase from Burkholderia pseudomallei (2005), Antimicrob. Agents Chemother., 49, 1639-1641.
[Lau 2005] Lau, S.K.; Ho, P.L.; Li, M.W.; Tsoi, H.W.; Yung, R.W.; Woo, P.C.; Yuen, K.Y. Cloning and characterization of a chromosomal class C beta-lactamase and its regulatory gene in Laribacter hongkongensis (2005), Antimicrob. Agents Chemother., 49, 1957-1964.
[Poirel 2005a] Poirel, L.; Brinas, L.; Verlinde, A.; Ide, L.; Nordmann, P. BEL-1, a novel clavulanic acid-inhibited extended-spectrum beta-lactamase, and the class 1 integron In120 in Pseudomonas aeruginosa (2005), Antimicrob. Agents Chemother., 49, 3743-3748.
[Gacar 2005] Gacar, G.G.; Midilli, K.; Kolayli, F.; Ergen, K.; Gundes, S.; Hosoglu, S.; Karadenizli, A.; Vahaboglu, H. Genetic and enzymatic properties of metallo-beta-lactamase VIM-5 from a clinical isolate of Enterobacter cloacae (2005), Antimicrob. Agents Chemother., 49, 4400-4403.
[Alba 2005] Alba, J.; Ishii, Y.; Thomson, K.; Moland, E.S.; Yamaguchi, K. Kinetics study of KPC-3, a plasmid-encoded class A carbapenem-hydrolyzing beta-lactamase (2005), Antimicrob. Agents Chemother., 49, 4760-4762.
[Voha 2006] Voha, C.; Docquier, J.D.; Rossolini, G.M.; Fosse, T. Genetic and biochemical characterization of FUS-1 (OXA-85), a narrow-spectrum class D beta-lactamase from Fusobacterium nucleatum subsp. polymorphum (2006), Antimicrob. Agents Chemother., 50, 2673-2679.
[Wang 2006] Wang, F.; Cassidy, C.; Sacchettini, J.C. Crystal structure and activity studies of the Mycobacterium tuberculosis beta-lactamase reveal its critical role in resistance to beta-lactam antibiotics (2006), Antimicrob. Agents Chemother., 50, 2762-2771.
[Jin 2004] Jin, W.; Arakawa, Y.; Yasuzawa, H.; Taki, T.; Hashiguchi, R.; Mitsutani, K.; Shoga, A.; Yamaguchi, Y.; Kurosaki, H.; Shibata, N.; Ohta, M.; Goto, M. Comparative study of the inhibition of metallo-beta-lactamases (IMP-1 and VIM-2) by thiol compounds that contain a hydrophobic group (2004), Biol. Pharm. Bull., 27, 851-856.
[Brown 2005] Brown, S.; Young, H.K.; Amyes, S.G. Characterisation of OXA-51, a novel class D carbapenemase found in genetically unrelated clinical strains of Acinetobacter baumannii from Argentina (2005), Clin. Microbiol. Infect., 11, 15-23.
[Petrella 2006] Petrella, S.; Renard, M.; Ziental-Gelus, N.; Clermont, D.; Jarlier, V.; Sougakoff, W. Characterization of the chromosomal class A beta-lactamase CKO from Citrobacter koseri (2006), FEMS Microbiol. Lett., 254, 285-292.
[Bonnefoy 2004] Bonnefoy, A.; Dupuis-Hamelin, C.; Steier, V.; Delachaume, C.; Seys, C.; Stachyra, T.; Fairley, M.; Guitton, M.; Lampilas, M. In vitro activity of AVE1330A, an innovative broad-spectrum non-beta-lactam beta-lactamase inhibitor (2004), J. Antimicrob. Chemother., 54, 410-417.
[Sanschagrin 2005] Sanschagrin, F.; Levesque, R.C. A specific peptide inhibitor of the class B metallo-beta-lactamase L-1 from Stenotrophomonas maltophilia identified using phage display (2005), J. Antimicrob. Chemother., 55, 252-255.
[Poirel 2005b] Poirel, L.; Heritier, C.; Nordmann, P. Genetic and biochemical characterization of the chromosome-encoded class B beta-lactamases from Shewanella livingstonensis (SLB-1) and Shewanella frigidimarina (SFB-1) (2005), J. Antimicrob. Chemother., 55, 680-685.
[Perumal 2006] Perumal, S.K.; Pratt, R.F. Synthesis and evaluation of ketophosph(on)ates as beta-lactamase inhibitors (2006), J. Org. Chem., 71, 4778-4785.
[Perilli 2006] Perilli, M.; Caporale, B.; Celenza, G.; Pellegrini, C.; Docquier, J.D.; Mezzatesta, M.; Rossolini, G.M.; Stefani, S.; Amicosante, G. Identification and characterization of a new metallo-beta-lactamase, IND-5, from a clinical isolate of Chryseobacterium indologenes (2006), Antimicrob. Agents Chemother., 51, 2988-2990.
[Girlich 2007] Girlich, D. ; Leclercq, R. ; Naas, T.; Nordmanni, P. Molecular and biochemical characterization of the chromosome-encoded class A beta-lactamase BCL-1 from Bacillus clausii (2007), Antimicrob. Agents Chemother., 51, 4009-4014.
[Fonseca 2007] Fonseca, F.; Sarmento, A.C.; Henriques, I.; Samyn, B.; van Beeumen, J.; Domingues,P.; Domingues, M.R.; Saavedra, M.J.; and Correia, A. Biochemical characterization of SFC-1, a class A carbapenem-hydrolyzing beta-lactamase (2007), Antimicrob. Agents Chemother., 51, 4512-4514.
[Meziane-Cherif 2008] Meziane-Cherif, D.; Lambert, T.; Dupechez, M.; Courvalin, P.; Galimand, M. Genetic and biochemical characterization of OXA-63, a new class D beta lactamase from Brachyspira pilosicoli BM4442 (2008), Antimicrob. Agents Chemother., 52, 1264-1268.
[Kontou 2007] Kontou, M.; Pournaras, S.; Kristo, I.; Ikonomidis, A.; Maniatis, A.N.; Stathopoulos, C. Molecular cloning and biochemical characterization of VIM-12, a novel hybrid VIM-1/VIM-2 metallo-beta-lactamase from a Klebsiella pneumoniae clinical isolate, reveal atypical substrate specificity (2007), Biochemistry, 46, 13170-13178.
[Lienard 2007] Lienard, B.M.; Horsfall, L.E.; Galleni, M.; Frere, J.M.; Schofield, C.J. Inhibitors of the FEZ-1 metallo-beta-lactamase (2007), Bioorg. Med. Chem. Lett., 17, 964-968.
[Kurosaki 2006] Kurosaki, H.; Yamaquchi, Y.; Yasuzawa, H.; Jin, W.; Yamagata, Y.; Arakawa, Y. Probing, inhibition, and crystallographic characterization of metallo-beta -lactamase (IMP-1) with fluorescent agents containing dansyl and thiol groups (2006), ChemMedChem, 1, 969-972.
[Zhao 2008] Zhao, W.H.; Hu, Z.Q.; Chen, G.; Ito, R.; Shimamura, T. Hyperproduction of inhibitor-susceptible TEM beta-lactamase is responsible for resistance of Serratia marcescens to beta-lactam-beta-lactamase inhibitor combinations (2008), Chemotherapy, 54, 31-37.
[Ishii 2007] Ishii, Y.; Galleni, M.; Ma, L.; Frere, J.-M.; Yamaguchi, K. Biochemical characterisation of the CTX-M-14 beta-lactamase (2007), Int. J. Antimicrob. Agents, 29, 159-164.
[Beceiro 2007] Beceiro, A.; Perez-Llarena, F.-J.; Perez, A.; Tomas, M.; Fernandez, A.; Mallo, S.; Villanueva, R.; Bou, G. Molecular characterization of the gene encoding a new AmpC beta-lactamase in Acinetobacter baylyi (2007), J. Antimicrob. Chemother., 59, 996-1000.
[Bhattacharjee 2008] Bhattacharjee, A.; Sen, M.R.; Prakash, P.; Anupurba, S. Role of beta-lactamase inhibitors in enterobacterial isolates producing extended-spectrum beta-lactamases (2008), J. Antimicrob. Chemother., 61, 309-314.
[Nauton 2008] Nauton, L.; Kahn, R.; Garau, G.; Hernandez, J.F.; Dideberg, O. Structural insights into the design of inhibitors for the L1 metallo-beta-lactamase from Stenotrophomonas maltophilia (2008), J. Mol. Biol., 375, 257-269.
[de Castillo 2006] de Castillo, M.C.; Islas, M.I.; de Nader, O.M.; de Ruiz-Holgado, A.P. Purification and characterization of beta-lactamase from Neisseria gonorrhoeae from clinical samples (2006), Rev. Latinoam. Microbiol., 43, 70-75.
[Juan 2008] Juan, C.; Beceiro, A.; Gutiérrez, O.; Albertí, S.; Garau, M.; Pérez, J.L.; Bou, G.; Oliver, A. Characterization of the new metallo-beta-lactamase VIM-13 and its integron-borne gene from a Pseudomonas aeruginosa clinical isolate in Spain (2008), Antimicrob. Agents Chemother., 52, 3589-3596.
[Bedenic 2008] Bedenic, B.; Vranes, J.; Sviben, M.; Beader, N.; Kalenic, S. Postantibiotic and post-beta-lactamase inhibitor effect of carbapenems combined with EDTA against Pseudomonas aeruginosa strains producing VIM-metallo beta-lactamases (2008), Chemotherapy, 54, 188-193.
[Falagas 2008] Falagas, M.E.; Kanellopoulou, M.D.; Karageorgopoulos, D.E.; Dimopoulos, G.; Rafailidis, P.I.; Skarmoutsou, N.D.; Papafrangas, E.A. Antimicrobial susceptibility of multidrug-resistant Gram negative bacteria to fosfomycin (2008), Eur. J. Clin. Microbiol. Infect. Dis., 27, 439-443.
[Picao 2008] Picao, R.C.; Andrade, S.S.; Nicoletti, A.G.; Campana, E.H.; Moraes, G.C.; Mendes, R.E.; Gales, A.C. Metallo-beta-Lactamase detection: comparative evaluation of double-disk synergy versus combined disk tests for IMP, GIM, SIM, SPM or VIM-producing isolates (2008), J. Clin. Microbiol., 46, 2028-2037.
[Mendonca 2008] Mendonca, N.; Manageiro, V.; Bonnet, R.; Canica, M. Biochemical characterization of SHV-55, an extended-spectrum class a beta -lactamase from Klebsiella pneumoniae (2008), Antimicrob. Agents Chemother., 52, 1897-1898.
[Samuelsen 2008b] Samuelsen, O.; Castanheira, M.; Walsh, T.R.; Spencer, J. Kinetic characterization of VIM-7, a divergent member of the VIM metallo-beta -lactamase family (2008), Antimicrob. Agents Chemother., 52, 2905-2908.
[Perilli 2008] Perilli, M.; Celenza, G.; De Santis, F.; Pellegrini, C.; Forcella, C.; Rossolini, G.M.; Stefani, S.; Amicosante, G. E240V substitution increases catalytic efficiency toward ceftazidime in a new natural TEM-type extended-spectrum beta -lactamase, TEM-149, from Enterobacter aerogenes and Serratia marcescens clinical isolates (2008), Antimicrob. Agents Chemother., 52, 915-919.
[Nagano 2009] Nagano, Y.; Nagano, N.; Wachino, J.; Ishikawa, K.; Arakawa, Y. Novel chimeric beta -lactamase CTX-M-64, a hybrid of CTX-M-15-like and CTX-M-14 beta -lactamases, found in a Shigella sonnei strain resistant to various oxyimino-cephalosporins, including ceftazidime (2009), Antimicrob. Agents Chemother., 53, 69-74.
[Bebrone 2008] Bebrone, C.; Anne, C.; Kerff, F.; Garau, G.; De Vriendt, K.; Lantin, R.; Devreese, B.; Van Beeumen, J.; Dideberg, O.; Frere, J.; Galleni, M. Mutational analysis of the zinc- and substrate-binding sites in the CphA metallo-beta -lactamase from Aeromonas hydrophila (2008), Biochem. J., 414, 151-159.
[Pelto 2008] Pelto, R.B.; Pratt, R.F. Kinetics and mechanism of inhibition of a serine beta -lactamase by O-aryloxycarbonyl hydroxamates (2008), Biochemistry, 47, 12037-12046.
[Wang 2008] Wang, Q.; Cheng, J.; Chen, Y.; Ye, Y.; Li, J.; Zhang, X. Characterization of a novel AmpC-type plasmid-mediated beta -lactamase from an Escherichia coli strain isolated in China (2008), Curr. Microbiol., 57, 558-563.
[Perez-Llarena 2008] Perez-Llarena, F.J.; Cartelle, M.; Mallo, S.; Beceiro, A.; Perez, A.; Villanueva, R.; Romero, A.; Bonnet, R.; Bou, G. Structure-function studies of arginine at position 276 in CTX-M beta -lactamases (2008), J. Antimicrob. Chemother., 61, 792-797.
[Drawz 2010] Drawz, S.M.; Bethel, C.R.; Doppalapudi, V.R.; Sheri, A.; Pagadala, S.R.; Hujer, A.M.; Skalweit, M.J.; Anderson, V.E.; Chen, S.G.; Buynak, J.D.; Bonomo, R.A. Penicillin sulfone inhibitors of class D beta-lactamases (2010), Antimicrob. Agents Chemother., 54, 1414-1424.
[Papp-Wallace 2010] Papp-Wallace, K.M.; Taracila, M.; Hornick, J.M.; Hujer, A.M.; Hujer, K.M.; Distler, A.M.; Endimiani, A.; Bonomo, R.A. Substrate selectivity and a novel role in inhibitor discrimination by residue 237 in the KPC-2 beta-lactamase (2010), Antimicrob. Agents Chemother., 54, 2867-2877.
[Schneider 2009] Schneider, K.D.; Karpen, M.E.; Bonomo, R.A.; Leonard, D.A.; Powers, R.A. The 1.4 A crystal structure of the class D beta-lactamase OXA-1 complexed with doripenem (2009), Biochemistry, 48, 11840-11847.
[Drawz 2009] Drawz, S.M.; Bethel, C.R.; Hujer, K.M.; Hurless, K.N.; Distler, A.M.; Caselli, E.; Prati, F.; Bonomo, R.A. The role of a second-shell residue in modifying substrate and inhibitor interactions in the SHV beta-lactamase: a study of ambler position Asn276 (2009), Biochemistry, 48, 4557-4566.
[Tremblay 2010] Tremblay, L.W.; Fan, F.; Blanchard, J.S. Biochemical and structural characterization of Mycobacterium tuberculosis beta-lactamase with the carbapenems ertapenem and doripenem (2010), Biochemistry, 49, 3766-3773.
[Brown 2010] Brown, T.; Charlier, P.; Herman, R.; Schofield, C.J.; Sauvage, E. Structural basis for the interaction of lactivicins with serine beta-lactamases (2010), J. Med. Chem., 53, 5890-5894.
[Schlesinger 2011] Schlesinger, S.R.; Kim, S.G.; Lee, J.S.; Kim, S.K. Purification development and characterization of the zinc-dependent metallo-beta-lactamase from Bacillus anthracis (2011), Biotechnol. Lett., 33, 1417-1422.
[Ruggiero 2014] Ruggiero, M.; Kerff, F.; Herman, R.; Sapunaric, F.; Galleni, M.; Gutkind, G.; Charlier, P.; Sauvage, E.; Power, P. Crystal structure of the extended-spectrum beta-lactamase PER-2 and insights into the role of specific residues in the interaction with beta-lactams and beta-lactamase inhibitors (2014), Antimicrob. Agents Chemother., 58, 5994-6002.
[Xu 2012] Xu, H.; Hazra, S.; Blanchard, J.S. NXL104 irreversibly inhibits the beta-lactamase from Mycobacterium tuberculosis (2012), Biochemistry, 51, 4551-4557.
[Zhang 2014] Zhang, Y.L.; Yang, K.W.; Zhou, Y.J.; LaCuran, A.E.; Oelschlaeger, P.; Crowder, M.W. Diaryl-substituted azolylthioacetamides: Inhibitor discovery of New Delhi metallo-beta-lactamase-1 (NDM-1) (2014), ChemMedChem, 9, 2445-2448.
[Papp-Wallace 2014] Papp-Wallace, K.M.; Mallo, S.; Bethel, C.R.; Taracila, M.A.; Hujer, A.M.; Fernandez, A.; Gatta, J.A.; Smith, K.M.; Xu, Y.; Page, M.G.; Desarbre, E.; Bou, G.; Bonomo, R.A. A kinetic analysis of the inhibition of FOX-4 beta-lactamase, a plasmid-mediated AmpC cephalosporinase, by monocyclic beta-lactams and carbapenems (2014), J. Antimicrob. Chemother., 69, 682-690.
[Kristiansen 2015] Kristiansen, A.; Grgic, M.; Altermark, B.; Leiros, I. Properties and distribution of a metallo-beta-lactamase (ALI-1) from the fish pathogen Aliivibrio salmonicida LFI1238 (2015), J. Antimicrob. Chemother., 70, 766-772.
[Khan 2014] Khan, A.; Faheem, M.; Danishuddin, M.; Khan, A.U. Evaluation of inhibitory action of novel non beta-lactam inhibitor against Klebsiella pneumoniae carbapenemase (KPC-2) (2014), PLoS ONE, 9, e108246.
[White 2019] White, D.S.; Choy, C.J.; Moural, T.W.; Martin, S.E.; Wang, J.; Gargaro, S.; Kang, C.; Berkman, C.E. Bis(benzoyl) phosphate inactivators of beta-lactamase C from Mtb (2019), Bioorg. Med. Chem. Lett., 29, 2116-2118 .
[Kumar 2018] Kumar, G.; Biswal, S.; Nathan, S.; Ghosh, A.S. Glutamate residues at positions 162 and 164 influence the beta-lactamase activity of SHV-14 obtained from Klebsiella pneumoniae (2018), FEMS Microbiol. Lett., 365, fnx259 .
[Gangadharappa 2019] Gangadharappa, B.S.; Sharath, R.; Revanasiddappa, P.D.; Chandramohan, V.; Balasubramaniam, M.; Vardhineni, T.P. Structural insights of metallo-beta-lactamase revealed an effective way of inhibition of enzyme by natural inhibitors (2019), J. Biomol. Struct. Dyn., 38, 3757-3771 .
[Bansal 2017] Bansal, A.; Kar, D.; Pandey, S.D.; Matcha, A.; Kumar, N.G.; Nathan, S.; Ghosh, A.S. A tyrosine residue along with a glutamic acid of the omega-like loop governs the beta-lactamase activity of MSMEG_4455 in Mycobacterium smegmatis (2017), Protein J., 36, 220-227 .